Regulation of response to endoplasmic reticulum stress enabled by mia2 and mia3 Drer
Organism: Danio rerio
Type: Gene Ontology causal activity model
Gene products: mia2, mia3

Activities:
1. activity of mia2 [PMID 33439675]
   is causally upstream of or within lens development in camera-type eye [PMID 33439675]

2. activity of mia2 [PMID 33439675]
   is causally upstream of or within regulation of heart looping [PMID 33439675]

3. activity of mia2 [PMID 33439675]
   is causally upstream of or within lipoprotein transport [PMID 33439675]

4. activity of mia2 [PMID 33439675]
   is causally upstream of or within regulation of response to endoplasmic reticulum stress [PMID 33439675]

5. activity of mia3 [PMID 33439675]
   is causally upstream of or within lipoprotein transport [PMID 33439675]

6. activity of mia3 [PMID 33439675]
   is causally upstream of or within lens development in camera-type eye [PMID 33439675]

7. activity of mia3 [PMID 33439675]
   is causally upstream of or within embryonic cranial skeleton morphogenesis [PMID 33439675]

8. activity of mia3 [PMID 33439675]
   is causally upstream of or within regulation of heart looping [PMID 33439675]

9. activity of mia3 [PMID 33439675]
   is causally upstream of or within regulation of response to endoplasmic reticulum stress [PMID 33439675]

10. activity of mia2 [PMID 33439675]
   is causally upstream of or within embryonic cranial skeleton morphogenesis [PMID 33439675]
Other statements:
- embryonic cranial skeleton morphogenesis
- lipoprotein transport
- mia2
- mia3
- molecular_function
- regulation of response to endoplasmic reticulum stress